Reaction: NADH + (9Z)-octadecenoyl-CoA + H(+) + O2 = (9Z,12Z)-octadecadienoyl-CoA + NAD(+) + 2 H2O
Mass and charge balanced.
Compounds:
- NADH (MNXM10; chebi:57945), C21H27N7O14P2, charge -2, SMILES NC(=O)C1=CN([C@@H]2O[C@H](COP(=O)([O-])OP(=O)([O-])OC[C@H]3O[C@@H](N4C=NC5=C4N=CN=C5N)[C@H](O)[C@@H]3O)[C@@H](O)[C@H]2O)C=CC1
- (9Z)-octadecenoyl-CoA (MNXM1364155; chebi:57387), C39H64N7O17P3S, charge -4, SMILES CCCCCCCC/C=C\CCCCCCCC(=O)SCCNC(=O)CCNC(=O)[C@H](O)C(C)(C)COP(=O)([O-])OP(=O)([O-])OC[C@H]1O[C@@H](N2C=NC3=C2N=CN=C3N)[C@H](O)[C@@H]1OP(=O)([O-])[O-]
- H(+) (MNXM1; mnx:PROTON), H, charge 1, SMILES [H+]
- O2 (MNXM735438; chebi:15379), O2, charge 0, SMILES O=O
- (9Z,12Z)-octadecadienoyl-CoA (MNXM735506; chebi:57383), C39H62N7O17P3S, charge -4, SMILES CCCCC/C=C\C/C=C\CCCCCCCC(=O)SCCNC(=O)CCNC(=O)[C@H](O)C(C)(C)COP(=O)([O-])OP(=O)([O-])OC[C@H]1O[C@@H](N2C=NC3=C2N=CN=C3N)[C@H](O)[C@@H]1OP(=O)([O-])[O-]
- NAD(+) (MNXM8; chebi:57540), C21H26N7O14P2, charge -1, SMILES NC(=O)C1=CC=C[N+]([C@@H]2O[C@H](COP(=O)([O-])OP(=O)([O-])OC[C@H]3O[C@@H](N4C=NC5=C4N=CN=C5N)[C@H](O)[C@@H]3O)[C@@H](O)[C@H]2O)=C1
- H2O (WATER; mnx:WATER), H2O, charge 0, SMILES [H]O[H]

The same reaction in each source database:
- BiGG: 2 H2O H2O + Nicotinamide adenine dinucleotide + Linoelaidyl coenzyme A = H+ + Nicotinamide adenine dinucleotide - reduced + O2 O2 + Octadecenoyl-CoA (n-C18:1CoA)

Names: Fatty acyl-CoA desaturase (n-C18:1CoA -> n-C18:2CoA)

Source identifiers: BiGG DESAT18_6
MetaNetX MNXR97246
